Reactions and enzymes of one metabolic pathway
- acyl-lipid (n+3)-(Z)-desaturase (ferredoxin) (EC 1.14.19.23) [Arabidopsis thaliana FAD6]: [glycerolipid]-(7Z)-hexadecenoate + reduced ferredoxin [iron-sulfur] cluster + dioxygen + H+ = [glycerolipid]-(7Z,10Z)-hexadecadienoate + oxidized ferredoxin [iron-sulfur] cluster + H2O
   note: natural substrates, generic, protein
   ids: MetaCyc RXN-16047
- palmitoyl-[glycerolipid] 7-desaturase (EC 1.14.19.42) [Arabidopsis thaliana ADS3]: [glycerolipid]-palmitate + dioxygen + reduced ferredoxin [iron-sulfur] cluster + H+ = [glycerolipid]-(7Z)-hexadecenoate + H2O + oxidized ferredoxin [iron-sulfur] cluster
   note: natural substrates, generic, protein
   ids: MetaCyc RXN-16048
- sn-2 acyl-lipid omega-3 desaturase (ferredoxin) (EC 1.14.19.35) [Arabidopsis thaliana FAD7, FAD8]: [glycerolipid]-(7Z,10Z)-hexadecadienoate + dioxygen + reduced ferredoxin [iron-sulfur] cluster + H+ = [glycerolipid]-(7Z,10Z,13Z)-hexadecatrienoate + H2O + oxidized ferredoxin [iron-sulfur] cluster
   note: natural substrates, generic, protein
   ids: MetaCyc RXN-16049
Gene names in square brackets are Swiss-Prot proteins with that EC number.

Pathway: (7Z,10Z,13Z)-hexadecatrienoate biosynthesis (MetaCyc pathway; reactions matched in BKMS-react)